Caption: Metabolic network showing the central carbon metabolism in P. stipitis. Ethanol is directly involved in the production of amino acids aspartate, alanine and valine, which is produced from oxaloacetate and pyruvate. Through gluconeogenesis pathway, which has been reported to be observed when yeasts grow on non-fermentable carbon sources, ethanol is also involved in the production of serine.
Paper: Investigating metabolic interactions in a microbial co-culture through integrated modelling and experiments. Aarthi Ravikrishnan, et al. Comput Struct Biotechnol J. 2020;18:1249-1258. PMC7286961, F4
Pathway figure: Metabolic network showing the central carbon metabolism in P
